Gluconeogenesis in Shigella sonnei (strain Ss046)

Class: Carbohydrate biosynthesis

Member: Fructose-1,6-bisphosphatase class 1, gene fbp (SSON_4413), UniProt Q3YUB9, EC 3.1.3.11
  beta-D-fructose 1,6-bisphosphate + H2O = beta-D-fructose 6-phosphate + phosphate [RHEA:11064]
  Cofactors: Mg(2+)
  Location: Cytoplasm
  Evidence for the pathway: by sequence model
Member: Phosphoenolpyruvate carboxykinase (ATP), gene pckA (SSON_3534), UniProt Q3YWM2, EC 4.1.1.49
  oxaloacetate + ATP = phosphoenolpyruvate + ADP + CO2 [RHEA:18617]
  Cofactors: Mn(2+)
  Location: Cytoplasm
  Evidence for the pathway: by sequence model
Member: Glucose-6-phosphate isomerase, gene pgi (SSON_4203), UniProt Q3YUW0, EC 5.3.1.9
  alpha-D-glucose 6-phosphate = beta-D-fructose 6-phosphate [RHEA:11816]
  Location: Cytoplasm
  Evidence for the pathway: by sequence model
Member: Triosephosphate isomerase, gene tpiA (SSON_4088), UniProt Q3YV59, EC 5.3.1.1
  D-glyceraldehyde 3-phosphate = dihydroxyacetone phosphate [RHEA:18585]
  Location: Cytoplasm
  Evidence for the pathway: by sequence model
